Multitarget, Selective Compound Design Yields Potent Inhibitors of a Kinetoplastid Pteridine Reductase 1
Multitarget, Selective Compound Design Yields Potent Inhibitors of a Kinetoplastid Pteridine Reductase 1. Ina Pöhner, et al. J Med Chem. 2022 Jul 14;65(13):9011-9033. PMC9289884, F1

Overview of pterin activation in the trypanosomatidic folate pathway when DHFR is inhibited and PTR1 provides a metabolic bypass. Under normal conditions (indicated by dashed lines), the DHFR domain of the bifunctional DHFR-TS reduces biological folates to tetrahydrofolate (THF). Serine hydroxymethyl transferase (SHMT) converts THF to 5,10-methylene THF, which has a central role in amino acid synthesis, protein biosynthesis, and one-carbon transfer. It is also required by the TS domain of DHFR-TS to convert deoxyuridine monophosphate (dUMP) to deoxythymidine monophosphate (dTMP), which is necessary for DNA synthesis. PTR1 catalyzes the reduction of unconjugated pterins, like biopterin, and takes over folate reduction when DHFR is inhibited (continuous lines), thus acting as a metabolic bypass and an important additional target for shutting down the trypanosomatidic folate pathway. Both proteins are shown in cartoon representation (DHFR domain of DHFR-TS: purple, PTR1 monomer of the functional tetramer: light pink) with the NADPH/NADP+ cofactor in a stick representation with black carbons and the folate substrate in yellow spheres. In PTR1, an arginine residue from a neighboring subunit that points into the active site is shown in a magenta stick representation.
